(2Z,4Z,8E,10E,12E,14E)-3,5-dihydroxy-2,4,8,10,12,14-hexamethyl-15-(4-nitrophenyl)pentadeca-2,4,8,10,12,14-hexaenoyl-[spectinabilin polyketide synthase] (cpd43949) in ModelSEED biochemistry

formula C41H57N4O13PR2S, charge 0; SMILES *[NH2+][C@@H](COP(=O)([O-])OCC(C)(C)[C@@H](O)C(=O)NCCC(=O)NCCSC(=O)C(C)C(=O)C(C)C(=O)CC/C(C)=C/C(C)=C/C(C)=C/C(C)=C/c1ccc([N+](=O)[O-])cc1)C(*)=O

MetaCyc CPD-21833

Formed in:
- 6 NADPH + 13 H+ + Malonyl-CoA + 6 D-methylmalonyl-CoA + 4-nitrobenzoyl-CoA + a holo-[spectinabilin polyketide synthase] <=> 5 H2O + 6 NADP + 8 CoA + 7 CO2 + (2Z,4Z,8E,10E,12E,14E)-3,5-dihydroxy-2,4,8,10,12,14-hexamethyl-15-(4-nitrophenyl)pentadeca-2,4,8,10,12,14-hexaenoyl-[spectinabilin polyketide synthase] (rxn60082)
Consumed in:
- (2Z,4Z,8E,10E,12E,14E)-3,5-dihydroxy-2,4,8,10,12,14-hexamethyl-15-(4-nitrophenyl)pentadeca-2,4,8,10,12,14-hexaenoyl-[spectinabilin polyketide synthase] <=> demethyldeoxyspectinabilin + a holo-[spectinabilin polyketide synthase] (rxn57661)